Reaction: 2 PMF [side 1] + tetrathionate [side 2] + menaquinol-7 [side 1] = 2 PMF [side 2] + 2 thiosulfate [side 2] + menaquinone-7 [side 1]
Not balanced or not checked. Transport between compartments.
Compounds:
- PMF (MNXM01; mnx:PMF), H, charge 1, SMILES [H+]
- tetrathionate (MNXM1781; chebi:15226), O6S4, charge -2, SMILES O=S(=O)([O-])SSS(=O)(=O)[O-]
- menaquinol-7 (named as in the source reaction)
- thiosulfate (MNXM1094289; chebi:33542), HO3S2, charge -1, SMILES [H]SS(=O)(=O)[O-]
- menaquinone-7 (MNXM12236; chebi:44245), C46H64O2, charge 0, SMILES CC(C)=CCC/C(C)=C/CC/C(C)=C/CC/C(C)=C/CC/C(C)=C/CC/C(C)=C/CC/C(C)=C/CC1=C(C)C(=O)C2=CC=CC=C2C1=O

The same reaction in each source database:
- ModelSEED: 2 H+ [inside] + Tetrathionate [outside] + mql7 [inside] = 2 H+ [outside] + 2 H2S2O3 [outside] + Menaquinone 7 [inside]

Names: Tetrathionate Reductase; TTTNTR3

Source identifiers: ModelSEED rxn13751
MetaNetX MNXR137697
